piperitone
Stomoxys calcitrans, Comparative Toxicogenomics Database, MeSH C496656

Effects on cell and tissue processes:
- piperitone results in increased chemosensory behavior (PMID 23564737)
- piperitone results in decreased flight behavior (PMID 23564737)
- piperitone results in increased positive regulation of chemorepellent activity (PMID 23564737)
- piperitone results in decreased positive regulation of host-seeking behavior (PMID 23564737)
